Neutral alpha-glucosidase AB (gene GANAB, UniProt Q14697, HMDBP00366); also called Alpha-glucosidase 2, Glucosidase II subunit alpha

Organism: Homo sapiens
Type: enzyme
EC: 3.2.1.207
Location: Melanosome; Golgi apparatus; Endoplasmic reticulum
General function: Involved in catalytic activity
Specific function: Cleaves sequentially the 2 innermost alpha-1,3-linked glucose residues from the Glc(2)Man(9)GlcNAc(2) oligosaccharide precursor of immature glycoproteins.
Domains: Glyco_hydro_31 (PF01055), Gal_mutarotas_2 (PF13802)

Reactions:
reaction R05980 (experimental data)
reaction R05981 (experimental data)

Pathways:
N-Glycan biosynthesis (map00510); N-glycan metabolism; Protein processing in endoplasmic reticulum (map04141)

Associated metabolites:
D-Glucose; Water; Miglitol (PMID 19818342, 19085811)

Gene Ontology:
Biological process: post-translational protein modification; protein N-linked glycosylation via asparagine; protein folding
Cellular component: endoplasmic reticulum lumen; Golgi apparatus; melanosome; glucosidase II complex
Function: catalytic activity; hydrolase activity; hydrolase activity, acting on glycosyl bonds; hydrolase activity, hydrolyzing o-glycosyl compounds
Molecular function: carbohydrate binding; glucan 1,3-alpha-glucosidase activity
Process: metabolic process; primary metabolic process; carbohydrate metabolic process

References:
PMID 15489334, PMID 17081065, PMID 16554811, PMID 7788527, PMID 10929008, PMID 3881423, PMID 8910335